# insulin-like growth factor 2 mRNA-binding protein 1
KEGG ortholog K17391
Symbol: IGF2BP1

## Pathways
- MicroRNAs in cancer (map05206)

## Functional classification
- KEGG Orthology (KO) > Brite Hierarchies > Protein families: genetic information processing > Spliceosome
- Spliceosome > Other splicing related proteins > Spliceosome associated proteins (SAPs) > RNA binding proteins (RBPs)

## Genes in model organisms
- Homo sapiens (human): IGF2BP1
- Mus musculus (house mouse): Igf2bp1
- Drosophila melanogaster (fruit fly): Imp
- Rattus norvegicus (rat): Igf2bp1
- Danio rerio (zebrafish): igf2bp1

## Cross-references
- GO: 0003730 0048027

## References
- Nielsen J et al. A family of insulin-like growth factor II mRNA-binding proteins represses translation in late development. Mol Cell Biol 19:1262-70 (1999) PMID:9891060
- Stohr N and Huttelmaier S. IGF2BP1: a post-transcriptional "driver" of tumor cell migration. Cell Adh Migr 6:312-8 (2012) PMID:22983196
